Pathway figure: AIM2 inflammasome in infection, cancer and autoimmunity: role in DNA sensing, inflammation and innate immunity
Paper: AIM2 inflammasome in infection, cancer and autoimmunity: role in DNA sensing, inflammation and innate immunity. Si Ming Man, et al. Eur J Immunol. ;46(2):269-280. PMC4758349, Figure 2
Candidate Homo sapiens genes, from OCR of the figure and alias matching: IFNAR1, IFNAR2, STAT1, STAT2, IRF9, AIM2, GBP2, GBP5, CGAS, IL1B, IRF1

Caption: The AIM2 inflammasome is activated by a number of microbial pathogens and dsDNA ligands, including the DNA virus mouse cytomegalovirus (MCMV), the cytosolic bacterium Francisella novicida and the dsDNA ligand poly(dA:dT). MCMV infection or transfection of poly(dA:dT) leads to “canonical” activation of the AIM2 inflammasome, which does not require the type I interferon (IFN) pathway. F. novicida infection activates the AIM2 inflammasome via a “non-canonical” pathway owing to its requirement for type I IFN, analogous to the non-canonical NLRP3 inflammasome pathway. Intracellular F. novicida releases DNA into the cytoplasm to activate the DNA sensors cGAS, STING and IFI204, which drive transcription of genes encoding type I IFN molecules. It remains unclear why the released DNA is unable to activate AIM2 at this stage, since AIM2 is constitutively expressed in the cell. Type I IFN provides a feedback loop to induce expression of the transcription factor IRF1, which upregulates expression of the IFN-inducible GTPases, including GBP2 and GBP5. GBP2 and GBP5 are recruited to bacterial structures, however, whether they directly target the bacterial membrane or the membrane of intact Francisella-containing vacuole is unclear. Nevertheless, GBPs mediate bacterial killing, resulting in abundant release of bacterial DNA for recognition by AIM2. Assembly of the AIM2 inflammasome induces caspase-1-dependent cleavage of pro-IL-1β and pro-IL-18. Caspase-1 also drives cleavage of the substrate gasdermin D to induce pyroptosis.
